Graphite
Mus musculus, Comparative Toxicogenomics Database, MeSH D006108

Graphite results in increased expression of mRNA:
- Acta1, Actn2, Adig, Adipoq, Ampd1, Atp2a1, Ca3, Cfd, Cidea, Ckm, Ckmt2, Col17a1, Cox7a1, Cox8b, Cpt1b, Dgat2, Eef1a2, Eno3, Fabp3, Hspb6, Krt14, Krt15, Mb, Myh8, Myl1, Myl3, Mylpf, Nppa, Nppb, Nrap, Pdk4, Pgam2, Plin4, Pvalb, Rpl3l, Ryr1, Sln, Tcap, Thrsp, Tmem45b, Tnnc2, Tnni2, Tnnt3, Tpm2, Trim72, Trp63 (PMID 27440207)

Graphite results in increased secretion of protein:
- Ifng, Il10, Il13, Il2, Il4, Il6, Tnf (PMID 27440207)

Graphite results in decreased expression of mRNA:
- Csrp1, Cwc22, H2-Ea, Spp1 (PMID 27440207)

Graphite results in increased expression of protein:
- Ccl2, Ccl3, Csf2 (PMID 27440207)

Graphite analog results in increased expression of protein:
- Cd36, Cox5b (PMID 36481571)

Graphite metabolite results in decreased expression of protein:
- Ctsb (PMID 27845169)

Graphite metabolite results in increased expression of protein:
- Sqstm1 (PMID 27845169)

Effects on cell and tissue processes:
- Graphite results in increased leukocyte migration involved in inflammatory response, in Lung (PMID 27440207)
- Graphite results in increased leukocyte migration involved in inflammatory response, in Blood (PMID 27440207)
- Graphite metabolite results in decreased lysosomal protein catabolic process, in Sertoli Cells, Cell Line (PMID 27845169)
- Graphite metabolite results in decreased lysosomal protein catabolic process, in Spermatocytes, Cell Line (PMID 27845169)
- Graphite results in increased negative regulation of mitotic cell cycle, in Lung (PMID 27440207)
- Graphite metabolite results in increased positive regulation of apoptotic process, in Sertoli Cells, Cell Line (PMID 27845169)
- Graphite metabolite results in increased positive regulation of apoptotic process, in Spermatocytes, Cell Line (PMID 27845169)
- Graphite metabolite results in decreased positive regulation of autophagy, in Sertoli Cells, Cell Line (PMID 27845169)
- Graphite metabolite results in decreased positive regulation of autophagy, in Spermatocytes, Cell Line (PMID 27845169)
- Graphite analog affects regulation of lipid metabolic process, in Macrophages, Cell Line, Tumor (PMID 36481571)
